MNXR152329: 2-amino-4-hydroxypteridine:oxygen oxidoreductase (7-hydroxylating)

Reaction: 2-amino-4-hydroxypteridine + O2 = 2-amino-4,7-dihydroxypteridine
Not balanced or not checked.
EC numbers: 1.17.3.1 (pteridine oxidase)

The same reaction in each source database:
- KEGG R02816 (2-amino-4-hydroxypteridine:oxygen oxidoreductase (7-hydroxylating)): Pterin + Oxygen <=> Isoxanthopterin
- ModelSEED rxn02025 (2-Amino-4-hydroxypteridine:oxygen oxidoreductase (7-hydroxylating); R02816): O2 + Pterin = Isoxanthopterin
